ModelSEED biochemistry: reactions without an EC number (Primary Database) (part 34 of 108)

21104 reactions.

H2O + 2-hydroxycyclohepta-1,4,6-triene-1-carboxyl-CoA <=> CoA + H+ + 2-hydroxycyclohepta-1,4,6-triene-1-carboxylate
  unnamed reaction, rxn45018; dG'0 -8.3 +/- 0.4 kcal/mol (eQuilibrator); MetaCyc RXN0-7103
UDP-glucose + 3'-C-glucosylphloretin => UDP + H+ + 3',5'-di-C-glucosylphloretin
  unnamed reaction, rxn45020; dG'0 -14.2 +/- 0.7 kcal/mol (eQuilibrator); MetaCyc RXN-18725
NADP + Phthiodiolones <=> NADPH + H+ + Phthiodiolenones
  unnamed reaction, rxn45022; MetaCyc RXN-17245
6 H2O + methanofuran d => 6 L-Glutamate + 4-[N-gamma-L-glutamyl-)-p-(beta-aminoethyl)phenoxy-methyl]-2-(aminomethyl)furan
  unnamed reaction, rxn45023; MetaCyc RXN-8123
Diphosphoryl hexaacyl lipid A + CPD-17523 <=> hepta-acylated KDO(2)-lipid (A) + 2-Acylglycero-Phosphocholines
  unnamed reaction, rxn45024; MetaCyc RXN0-1842
22 NADPH + 32 H+ + 5 Malonyl-CoA + heptanoyl-CoA => 11 H2O + 22 NADP + 10 CoA + 10 CO2 + 4,8,12,16,20-pentamethylheptacosanoyl-CoA
  unnamed reaction, rxn45026; MetaCyc RXN-17206; not balanced as written (MI:C:125/H:175/N:35/O:95/P:15/S:5|CI:-25)
7,8-dihydropterin => 6-Pyruvoyltetrahydropterin
  unnamed reaction, rxn45027; MetaCyc RXN-15260; not balanced as written (MI:C:-3/H:-4/O:-2)
HPV => GSH + GS-HPV I
  unnamed reaction, rxn45028; MetaCyc RXN-10904, RXN-10905; not balanced as written (MI:C:-20/H:-30/N:-6/O:-12/S:-2|CI:2)
H2O + ginsenoside Rb1 => D-Glucose + gypenoside XVII
  unnamed reaction, rxn45030; dG'0 -3.2 +/- 0.4 kcal/mol (eQuilibrator); MetaCyc RXN-14621
O2 + Apigenin + 2 Reduced flavin <=> H2O + H+ + 2-Hydroxy-2,3-dihydrogenistein + 2 Flavin
  unnamed reaction, rxn45031; MetaCyc RXN-7750
H2O + ATP + Carbamoylphosphate + Tobramycin => Phosphate + PPi + AMP + H+ + Nebramycin factor 5'
  unnamed reaction, rxn45032; MetaCyc RXN-15284; Rhea 42096, 42097, 42098, 42099
H2O + S-(4-hydroxy-3-methylbutan-2-yl)-L-cysteine <=> NH3 + Pyruvate + 2-methyl-3-sulfanylbutan-1-ol
  unnamed reaction, rxn45033; dG'0 -0.1 +/- 0.7 kcal/mol (eQuilibrator); MetaCyc RXN-19552; Rhea 64748, 64749, 64750, 64751
2 GSH + Ox-Glutaredoxins <=> Red-Glutaredoxins
  unnamed reaction, rxn45034; MetaCyc PRODISULFREDUCT-A-RXN; not balanced as written (MI:C:-20/H:-30/N:-6/O:-12/S:-2|CI:2)
dTDP-rhamnose + ginsenoside Rh1 <=> H+ + dTDP + ginsenoside Rg2
  unnamed reaction, rxn45035; dG'0 -4.0 +/- 0.7 kcal/mol (eQuilibrator); MetaCyc RXN-19706
4alpha, 14alpha-dimethyl ergosta-8,25(27)-dienol <=> ergosta-8,25(27)-dienol
  unnamed reaction, rxn45036; MetaCyc RXN-13880; not balanced as written (MI:C:-2/H:-4)
O2 + Donor-H2 + ferroheme i <=> H2O + Acceptor + hydroxyferroheme i
  unnamed reaction, rxn45037; MetaCyc RXN-18430; not balanced as written (CPDFORMERROR)
H2O + Alkyl-enyl-acyl-gly-P-EtOH-amines <=> H+ + Phosphoethanolamine + 1-ALKENYL-2-ACYLGLYCEROL
  unnamed reaction, rxn45038; MetaCyc RXN-17734
NADPH + O2 + H+ + notoamide E => H2O + NADP + notoamide C
  unnamed reaction, rxn45039; MetaCyc RXN-16110; Rhea 62348, 62349, 62350, 62351
Acetyl-CoA + (3Z)-dec-3-enoyl-CoA <=> CoA + 3-oxo-(5Z)-dodecenoyl-CoA
  unnamed reaction, rxn45041; dG'0 7.4 +/- 0.4 kcal/mol (eQuilibrator); MetaCyc RXN-17799
3 H+ + Protein-Histidines + B12-Corrinoid-Adenosyltranferase <=> RH + Holo-Base-off-His-on-Enzymes
  unnamed reaction, rxn45042; MetaCyc RXN-19365
(3R,9Z,12Z,15Z,18Z)-3-hydroxytetracosa-9,12,15,18-tetraenoyl-CoA <=> H2O + (2E,9Z,12Z,15Z,18Z)-tetracosa-2,9,12,15,18-pentaenoyl-CoA
  unnamed reaction, rxn45044; dG'0 0.6 +/- 0.4 kcal/mol (eQuilibrator); MetaCyc RXN-17110; Rhea 39343, 39344, 39345, 39346
NADPH + H+ + Feruloyl-CoA => NADP + 3-(4-hydroxy-3-methoxyphenyl)propanoyl-CoA
  unnamed reaction, rxn45045; dG'0 -15.5 +/- 0.4 kcal/mol (eQuilibrator); MetaCyc RXN-19599; Rhea 56676, 56677, 56678, 56679
Acetyl-CoA + CMP-5'-N-hydroxy-3-(aminopropyl)phosphonate <=> CoA + CMP-5'-3-(N-acetyl-N-hydroxy)aminopropylphosphonate
  unnamed reaction, rxn45046; MetaCyc RXN-15080
O2 + 2 H+ + 4alpha-hydroxymethyl-5alpha-cholesta-8-en-3beta-ol + 2 FERROCYTOCHROME-B5 <=> 2 H2O + 4alpha-formyl-5alpha-cholesta-8-en-3beta-ol + 2 FERRICYTOCHROME-B5
  4alpha-hydroxymethyl-5alpha-cholesta-8-en-3beta-ol 4-dehydrogenase, rxn45049; MetaCyc RXN66-21
L-Arabinofuranose <=> L-Arabinose
  unnamed reaction, rxn45051; dG'0 -0.7 +/- 0.1 kcal/mol (openTECR); MetaCyc RXN-14809
ATP + 2-Oxoglutarate + N5-2,4-diaminobutanoate-N1-citryl-N3-decanoyl-N3-hydroxy-1,3-diaminopropane <=> PPi + AMP + H+ + baumannoferrin B
  unnamed reaction, rxn45053; MetaCyc RXN-19505
H2O + N-glutamylanilide <=> L-Glutamate + H+ + Aniline
  unnamed reaction, rxn45054; MetaCyc RXN-15251; Rhea 50684, 50685, 50686, 50687
Acceptor + preandiloid B <=> Donor-H2 + preandiloid C
  unnamed reaction, rxn45055; MetaCyc RXN-16085; not balanced as written (CPDFORMERROR)
Acetyl-CoA + N-terminal-L-cysteine <=> CoA + H+ + N-terminal-N-Ac-L-cysteine
  unnamed reaction, rxn45056; MetaCyc RXN-17861
CDP-ribitol + 4-O-[(2R)-glycerophospho]2-N-acetyl-beta-D-mannosaminyl-(1->4)-N-acetyl-alpha-D-glucosaminyl-diphospho-ditrans,octacis-undecaprenol <=> CMP + H+ + 4-O-(D-ribitylphospho)-di[(2R)-1-glycerophospho]-N-acetyl-beta-D-mannosaminyl-(1->4)-N-acetyl-alpha-D-glucosaminyl-diphospho-ditrans,octacis-undecaprenol
  unnamed reaction, rxn45057; MetaCyc RXN-18007
H2O + Acetaminophen <=> Acetate + H+ + p-Aminophenol
  unnamed reaction, rxn45058; dG'0 -0.1 +/- 0.8 kcal/mol (eQuilibrator); MetaCyc RXN-19419
O2 + Isopentenyl-ADP + Reduced flavin <=> H2O + H+ + Flavin + trans-Zeatin riboside diphosphate
  unnamed reaction, rxn45060; MetaCyc RXN-4306
O2 + 2 H+ + CPD3DJ-82 + 2 FERROCYTOCHROME-B5 <=> H2O + 2 FERRICYTOCHROME-B5 + Phytoceramides
  unnamed reaction, rxn45061; MetaCyc RXN-14250; not balanced as written (MI:H:-1/R:1)
Cyanidin 3-O-glucoside + 1-Feruloyl-D-glucose <=> H+ + Ferulate + Cyanidin 3,7-di-O-beta-D-glucoside
  cyanidin 3-O-glucoside 7-O-glucosyltransferase, rxn45062; MetaCyc RXN-14446
H2O + mRNAs-with-5-triphosphate <=> PPi + H+ + mRNAs-with-5-monophosphate
  unnamed reaction, rxn45064; MetaCyc RXN0-5510
H2O + NADP + N-(R-1-carboxyethyl)-S-methyl-S-methionine <=> NADPH + Pyruvate + H+ + S-Methyl-L-methionine
  unnamed reaction, rxn45067; MetaCyc RXN-14860
Glycerone-phosphate + 8-methyl-3-oxononanoyl-ACP <=> ACP + 2-oxo-3-(phosphooxy)propyl 8-methyl-3-oxononanoate
  unnamed reaction, rxn45070; MetaCyc RXN-18614; not balanced as written (MI:C:-3/H:-4/N:-1/O:-1/R:-1|CI:-2)
UDP-glucose + Sterols <=> UDP + H+ + Sterol-3-beta-D-glucosides
  unnamed reaction, rxn45072; MetaCyc STEROL-GLUCOSYLTRANSFERASE-RXN; Rhea 22724, 22725, 22726, 22727
O2 + 5alpha-Campestan-3-one + Reduced flavin <=> H2O + H+ + Flavin + 22alpha-Hydroxy-5alpha-campestan-3-one
  unnamed reaction, rxn45073; MetaCyc RXN-4230
H+ + Farnesyldiphosphate + (31R)-8,12-diethylbacteriochlorophyllide e <=> PPi + (31R)-8,12-diethylbacteriochlorophyll e
  unnamed reaction, rxn45074; MetaCyc RXN-17466
9'-HOABA => neoPA
  unnamed reaction, rxn45076; MetaCyc RXN-16461
3 Ca2+ + Coelenterazine-CBP <=> Coelenterazines + CBP-Calcium
  unnamed reaction, rxn45078; MetaCyc RXN-18859
THF-GLU-N + (+)-demethylpiperitol <=> (+)-didemethylpinoresinol
  unnamed reaction, rxn45079; MetaCyc RXN-18466; not balanced as written (MI:C:-20/H:-21/N:-7/O:-5/R:-1|CI:1)
Acceptor + indole-3-glycol <=> Donor-H2 + indole-3-ketol
  unnamed reaction, rxn45080; MetaCyc RXN-5443; not balanced as written (CPDFORMERROR)
O2 + Oleate + Reduced flavin <=> H2O + H+ + Flavin + 18-Hydroxyoleate
  unnamed reaction, rxn45081; MetaCyc RXN-16400
H2O + ATP + L-Glutamine + N3-fumaramoyl-L-2,3-diaminopropanoate <=> PPi + AMP + L-Glutamate + H+ + 3-{[(2E)-4-amino-4-oxobut-2-enoyl]amino}-L-alanine
  unnamed reaction, rxn45084; dG'0 -9.7 +/- 0.7 kcal/mol (eQuilibrator); MetaCyc RXN-16985
(L-Seryl)adenylate + ACP <=> AMP + H+ + Seryl-EntF
  unnamed reaction, rxn45087; MetaCyc RXN-15890; not balanced as written (MI:C:3/H:4/N:1/O:1/R:1|CI:2)
CoA + 5-chloro-4-hydroxy-2-oxopentanoate + 2 Oxidized-ferredoxins <=> CO2 + H+ + 4-chloro-3-hydroxybutyryl-CoA + 2 Reduced-ferredoxins
  unnamed reaction, rxn45089; MetaCyc RXN-11718
O2 + Reduced flavin + (+)-cis,trans-nepetalactol <=> H2O + H+ + Flavin + 7-deoxyloganetic alcohol
  unnamed reaction, rxn45092; MetaCyc RXN-19644
H2O + DNA-With-Recognition-Site <=> Cleaved-DNA
  unnamed reaction, rxn45094; MetaCyc RXN0-2941; not balanced as written (CPDFORMERROR)
H+ + Selenophosphate + tRNA-Containing-5MeAminoMe-2-ThioU <=> phosphorothiolate + Mnm5Se2U-containing-tRNAs
  unnamed reaction, rxn45095; MetaCyc RXN0-2281
NADH + O2 + 2 H+ + 2,4-dihydroxybenzoate => H2O + NAD + CO2 + 4-Methylcatechol
  4-methylsalicylate hydroxylase, rxn45096; MetaCyc RXN-10078
NAD + Deoxycholate <=> NADH + H+ + 12alpha-hydroxy-3-oxo-5beta-cholan-24-oate
  unnamed reaction, rxn45097; dG'0 2.2 +/- 0.4 kcal/mol (eQuilibrator); MetaCyc RXN-17396; Rhea 47484, 47485, 47486, 47487
H2O2 + N-terminal-L-cysteine <=> H2O + N-terminal-L-alanine-sulfenate
  unnamed reaction, rxn45099; MetaCyc RXN-17881
N-Acetyl-alpha-D-galactosaminyl-diphospho-ditrans,octacis-undecaprenol + UDP-GalNAc <=> UDP + H+ + N-acetyl-alpha-D-galactosaminyl-(1->6)-N-acetyl-alpha-D-galactosaminyl-diphospho-ditrans,octacis-undecaprenol
  unnamed reaction, rxn45100; dG'0 -3.6 +/- 0.5 kcal/mol (eQuilibrator); MetaCyc RXN-18065
2 NADPH + Acyl-alanylglycinyl-SfmB + 2 3O-4-dimethyl-5-OH-L-tyr-SfmC <=> H2O + 2 NADP + 3 ACP + presaframycin
  unnamed reaction, rxn45101; MetaCyc RXN-16715; not balanced as written (MI:C:-9/H:-12/N:-3/O:-3/R:-3|CI:-6)
Proansamycin X + Acceptor <=> 34alpha-deoxy-rifamycin W + Donor-H2
  unnamed reaction, rxn45102; MetaCyc RXN-9605; not balanced as written (CPDFORMERROR)
O2 + 2-hydroxy-4-[(1E)-3-oxoprop-1-en-1-yl]-2H-pyran-6-carboxylate => H2O2 + arabidopaldehyde
  unnamed reaction, rxn45104; MetaCyc RXN-16810
Charged-ARG-tRNAs + L-Glutamyl-Peptides <=> H+ + ARG-tRNAs
  unnamed reaction, rxn45105; MetaCyc RXN-17888; not balanced as written (MI:C:-11/H:-20/N:-5/O:-4/R:-1)
Glycerol-3-phosphate + (9Z)-18-hydroxyoctadec-9-enoyl-CoA <=> CoA + 1-(18-hydroxyoleoyl)-2-lyso-phosphatidate
  unnamed reaction, rxn45107; dG'0 0.2 +/- 0.6 kcal/mol (eQuilibrator); MetaCyc RXN-16117
Adenosylcobinamide-GDP + 5-methylbenzimidazole ribotide phosphate <=> 2 H+ + GMP + 5-methylbenzimidazolyl cobamide 5'-phosphate
  unnamed reaction, rxn45110; MetaCyc RXN-19307; not balanced as written (MI:-:3/H:1)
H2O + Oxidized-flavodoxins + 7-Oxoheptanoyl-ACPs <=> H+ + Pimelyl-[acyl-carrier protein] + Reduced-flavodoxins
  unnamed reaction, rxn45111; MetaCyc RXN-13837; not balanced as written (MI:C:-14/H:-26/N:-3/O:-8/P:-1/R:-1|CI:1)
2 NADPH + 2 H+ + 3-Oxohexanoyl-[acp] + Malonyl-acyl-carrierprotein- <=> H2O + 2 NADP + CO2 + 3-oxooctanoyl-acp + ACP
  unnamed reaction, rxn45112; MetaCyc RXN-14972
2 O2 + Aromadendrin + 2 Reduced flavin <=> 2 H2O + 2 H+ + Ampelopsin + 2 Flavin
  (+)-dihydrokaempferol 3',5'-hydroxylase, rxn45113; MetaCyc RXN-7782
3 H+ + Sulfite + 2 H2S => 3 H2O + 3 S
  unnamed reaction, rxn45115; MetaCyc R164-RXN
1-4-alpha-D-Glucan <=> Alpha-6-alpha-14-glucans
  unnamed reaction, rxn45117; MetaCyc RXN-14371; not balanced as written (MI:C:6/H:10/O:5)
2-Oxopropanal + PROT-CYS <=> Protein-Cysteine-Hemithioacetal
  unnamed reaction, rxn45118; MetaCyc RXN-17633
2 H2O + 2 ATP + Donor-H2 + 4-methylbenzoyl-CoA <=> 2 ADP + 2 Phosphate + 2 H+ + Acceptor + 4-methylcyclohex-1,5-diene-1-carbonyl-CoA
  unnamed reaction, rxn45119; MetaCyc RXN-13782; not balanced as written (CPDFORMERROR)
Obtusifoliol <=> 4alpha,14alpha-dimethyl-porifersta-8,25(27)-dienol
  unnamed reaction, rxn45120; MetaCyc RXN-13896; not balanced as written (MI:C:1/H:2)
O2 + Pentahomomethionine + Reduced flavin <=> H2O + 2 H+ + Flavin + N-hydroxypentahomomethionine
  unnamed reaction, rxn45121; MetaCyc RXN-13003
C87-trans-keto-mycolate-pks13 + D-mannopyranosyl-1-phosphoheptaprenol <=> H+ + RH + 6-O-trans-keto-mycolyl-beta-D-mannopyranosyl-1-phosphoheptaprenol
  C87-trans-keto-mycolate O-mycolyltransferase, rxn45122; MetaCyc RXN1G-292; not balanced as written (CI:1)
O2 + 2 H+ + alpha-Linolenoyl-CoA + 2 FERROCYTOCHROME-B5 <=> 2 H2O + Stearidonoyl-CoA + 2 FERRICYTOCHROME-B5
  alpha-linolenoyl-CoA delta6-desaturase, rxn45123; MetaCyc RXN-13426
O2 + Justicidin B + Reduced flavin <=> H2O + H+ + Diphyllin + Flavin
  unnamed reaction, rxn45124; MetaCyc RXN-12441
H+ + 2-amino-5-chlorophenyl carbonate => CO2 + 2-amino-5-chlorophenol
  unnamed reaction, rxn45126; MetaCyc RXN-18091
MTTL + MtsB-Proteins <=> H2S
  unnamed reaction, rxn45128; MetaCyc RXN-8128; not balanced as written (MI:-:-1/C:-55/Co:-1/H:-83/N:-14/O:-9/R:-2)
O2 + Reduced flavin + Arabidiol <=> 2 H2O + H+ + Flavin + (3E)-4,8-dimethyl-1,3,7-nonatriene + 14-apo-arabidiol
  unnamed reaction, rxn45130; MetaCyc RXN-19692
NH3 + ETH-NAD adduct => H2O + H+ + ETH-NAD-imine adduct
  unnamed reaction, rxn45132; MetaCyc RXN-18715
Pyruvate + H+ + (E)-dec-3-en-2-one => CO2 + (S)-3-hexanylhexane-2,5-dione
  unnamed reaction, rxn45133; MetaCyc RXN-15771
S-Adenosyl-L-methionine + dithiogliotoxin <=> S-Adenosyl-homocysteine + MmGT
  unnamed reaction, rxn45135; MetaCyc RXN-16211
4-acetylnivalenol <=> nivalenol
  unnamed reaction, rxn45136; MetaCyc RXN-17055; not balanced as written (MI:C:-2/H:-2/O:-1)
O2 + 6-trans-tridecenoyl-CoA => H2O2 + 2-trans-6-trans-tridecadienoyl-CoA
  unnamed reaction, rxn45137; MetaCyc RXN-14785
Acetyl-CoA + L-methionyl-L-valyl-Protein <=> CoA + H+
  unnamed reaction, rxn45138; MetaCyc RXN-17868; not balanced as written (MI:C:-12/H:-21/N:-2/O:-3/R:-1/S:-1)
H2O + 5-methoxy-6-methylbenzimidazolyl cobamide 5'-phosphate <=> Phosphate + 5-methoxy-6-methylbenzimidazolyl cobamide
  unnamed reaction, rxn45140; MetaCyc RXN-19322; not balanced as written (MI:-:-2)
Apoaequorins + Coelenterazines <=> Apoaequorins-with-CTZ
  unnamed reaction, rxn45141; MetaCyc RXN-18861; not balanced as written (CPDFORMERROR)
NAD + Donor-H2 <=> H+ + Acceptor + 1,2-dihydro-beta-NAD
  unnamed reaction, rxn45143; MetaCyc RXN-16772; not balanced as written (CPDFORMERROR)
O2 + 2 H+ + 2,22-Dideoxyecdysone + 2 Reduced-adrenal-ferredoxins <=> H2O + 2-Deoxyecdysone + 2 Oxidized-adrenal-ferredoxins
  unnamed reaction, rxn45145; MetaCyc RXN-14678
H2O + Man7GlcNAc2-protein-A123B1 <=> beta-D-Mannose + Man6GlcNAc2-protein-A12B1
  unnamed reaction, rxn45146; MetaCyc RXN-18927
L-Glutamate + CPD-15709 <=> 2-Oxoglutarate + 2-amino-2-deoxy-mannitol-6-phosphate
  D-fructosel-6-phosphate-L-glutamate transaminase, rxn45147; dG'0 1.9 +/- 0.5 kcal/mol (eQuilibrator); MetaCyc RXN-15662
UDP-glucose + Diglucosyl-diacylglycerol <=> UDP + H+ + diacyl-3-Glc-16-Glc-16-Glc-glycerol
  unnamed reaction, rxn45149; MetaCyc RXN-15118; Rhea 39027, 39028, 39029, 39030
L-alanin-3-yl L-histidin-5-yl S-oxide => H2O + Pyruvate + mercaptohistidine
  unnamed reaction, rxn45150; MetaCyc RXN-15848; not balanced as written (MI:H:-1/N:-1/O:1|CI:-2)
H+ + Malonyl-CoA + gamma-Linolenoyl-CoA <=> CoA + CO2 + 3-oxo-dihomo gamma-linolenoyl-CoA
  3-oxo-dihomo gamma linolenoyl-[acp] synthase, rxn45152; MetaCyc RXN-12777; Rhea 35379, 35380, 35381, 35382
H2O + 1,4-galactarolactone => H+ + D-Mucic acid
  unnamed reaction, rxn45153; dG'0 -6.3 +/- 0.6 kcal/mol (eQuilibrator); MetaCyc RXN-15903
NAD + A-factor-type-lactones <=> NADH + H+ + CPD-19940
  unnamed reaction, rxn45155; MetaCyc RXN-18650
ACP + (L-alanyl)adenylate <=> AMP + H+
  unnamed reaction, rxn45156; MetaCyc RXN-17191, RXN-18803; not balanced as written (MI:C:-14/H:-28/N:-3/O:-8/P:-1/R:-1/S:-1|CI:1)
Dimethylbenzimidazole => 5-methoxy-6-methylbenzimidazole
  unnamed reaction, rxn45158; MetaCyc RXN-17125; not balanced as written (MI:O:-1)
NAD + 3-(4'-Methylthio)butylmalate <=> NADH + H+ + 3-carboxy-7-(methylsulfanyl)-2-oxoheptanoate
  unnamed reaction, rxn45159; dG'0 6.4 +/- 0.3 kcal/mol (eQuilibrator); MetaCyc RXN-18206
Chanoclavine-I aldehyde => H2O + 6,8-Dimethyl-6,7,8,9-tetradehydroergoline
  unnamed reaction, rxn45161; MetaCyc RXN-13469
S-ubiquitinyl-UAP-E1-L-cysteine <=> S-ubiquitinyl-E3-independent-E2-Cys
  unnamed reaction, rxn45163; MetaCyc RXN-16314
Acetyl-CoA + UDP-N-acetylglucosamine <=> CoA + 4-O-acetyl-UDP-N-acetylglucosamine
  UDP-N-acetyl-D-glucosamine O-acetyl transferase, rxn45164; MetaCyc RXN-15652
O2 + Lanosterol + Reduced flavin <=> H2O + H+ + Flavin + 4,4-dimethyl-14alpha-hydroxymethyl-5alpha-cholesta-8,24-dien-3beta-ol
  lanosterol 14-hydroxylase, rxn45166; MetaCyc RXN66-303
H2O + 1,2-(9Z-octadecenoyl)-sn-glycero-3-phosphoethanolamine => H+ + Oleate + 1-(9Z-octadecenoyl)-sn-glycero-3-phosphoethanolamine
  phospholipase A2, rxn45167; dG'0 -6.7 +/- 0.6 kcal/mol (eQuilibrator); MetaCyc RXN-15067
O2 + H+ + 3alpha,7alpha,12alpha-Trihydroxy-5beta-cholestan-26-al + 2 Reduced-adrenal-ferredoxins <=> H2O + 3alpha,7alpha,12alpha-Trihydroxy-5beta-cholestanate + 2 Oxidized-adrenal-ferredoxins
  (25R)-3alpha,7alpha,12alpha-trihydroxy-5beta-cholestan-26-al:NAD+ 26-oxidoreductase, rxn45168; MetaCyc 1.2.1.40-RXN; also called 3alpha,7alpha,12alpha-trihydroxycholestan-26-al 26-hydroxylase
S-Adenosyl-L-methionine + Tetracenomycin B3 <=> S-Adenosyl-homocysteine + H+ + Tetracenomycin E
  TcmO, rxn45169; MetaCyc RXN-15435
H2O + ATP + Co2-MttC-Proteins + Reduced-ferredoxins <=> ADP + Phosphate + H+ + MttC-Proteins + Oxidized-ferredoxins
  unnamed reaction, rxn45170; MetaCyc RXN-12917; not balanced as written (MI:-:1)
H2O + CPD-19944 <=> Phosphate + A-factor-type-lactones
  unnamed reaction, rxn45171; MetaCyc RXN-18655
S-Adenosyl-L-methionine + (31R)-8,12-diethylbacteriochlorophyllide d <=> S-Adenosyl-homocysteine + H+ + (31R)-8,12-diethylbacteriochlorophyllide c
  unnamed reaction, rxn45172; MetaCyc RXN-17443
1-tetradecanoyl-sn-glycerol 3-phosphate + 16:1-delta9-CoA <=> CoA + 1-myristoyl-2-palmitoleoyl phosphatidate
  unnamed reaction, rxn45173; dG'0 -0.3 +/- 0.6 kcal/mol (eQuilibrator); MetaCyc RXN-17019
CO2 + Phosphonate => 2 H+ + Foscarnet
  unnamed reaction, rxn45174; MetaCyc RXN-17526
Fe+3 + e- <=> Fe+2
  unnamed reaction, rxn45175; MetaCyc RXN-15596, RXN-15826; not balanced as written (MI:R:-1|CI:-1)
2 S-Adenosyl-L-methionine + N-acetyl-demethyl-PTT + Donor-H2 <=> S-Adenosyl-homocysteine + L-Methionine + 2 H+ + 5'-Deoxyadenosine + Acceptor + N-acetyl-PTT
  unnamed reaction, rxn45176; MetaCyc RXN-10839; not balanced as written (CPDFORMERROR)
UDP-L-arabinose + 1-4-beta-Xylan <=> UDP + Arabinoxylan
  unnamed reaction, rxn45177; MetaCyc RXN-9093; not balanced as written (MI:C:10/H:15/O:8|CI:-1)
Deoxy-Ribonucleosides + Nucleoside-Monophosphates <=> Deoxy-Ribonucleoside-Monophosphates + Nucleosides
  unnamed reaction, rxn45178; MetaCyc NUCLEOSIDE-PHOSPHOTRANSFERASE-RXN
Acceptor + pyrazolidine <=> 2-pyrazoline + Donor-H2
  unnamed reaction, rxn45179; MetaCyc RXN-7442; not balanced as written (CPDFORMERROR)
H2O + benzyl 6-O-beta-D-apiofuranosyl-beta-D-glucopyranoside <=> Phenylcarbinol + beta-D-apiofuranosyl-(1->6)-D-glucose
  benzyl acuminosidase, rxn45181; dG'0 -1.2 +/- 0.4 kcal/mol (eQuilibrator); MetaCyc RXN-13696
2-Naphthoyl-CoA + Donor-H2 <=> Acceptor + 5,6-dihydro-2-naphthoyl-CoA
  2-naphthoyl-coenzyme A reductase, rxn45182; MetaCyc RXN-15001; not balanced as written (CPDFORMERROR)
H2O + Factor-VII <=> Factor-VIIa
  unnamed reaction, rxn45183; MetaCyc 3.4.21.38-RXN; not balanced as written (CPDFORMERROR)
ATP + L-Arginine + 2-amino-5-phosphono-3-pentenoate <=> ADP + Phosphate + H+ + Rhizocticin A
  2-amino-5-phosphono-3-cis-pentanoate-arginine ligase, rxn45184; MetaCyc RXN-15548
ATP + JI-20A <=> ADP + H+ + 3'-phospho-JI-20A
  unnamed reaction, rxn45185; dG'0 2.4 +/- 0.4 kcal/mol (eQuilibrator); MetaCyc RXN-14345
O2 + ddca + Reduced flavin <=> H2O + H+ + 12-Hydroxydodecanoic acid + Flavin
  unnamed reaction, rxn45187; MetaCyc RXN-11336
O2 + Calycosin + Reduced flavin <=> 2 H2O + H+ + Pseudobaptigenin + Flavin
  unnamed reaction, rxn45189; MetaCyc RXN-3763
Coelenterazin-dioxetanone <=> CO2 + CPD-20235
  unnamed reaction, rxn45190; MetaCyc RXN-18866
2 coniferyl alcohol radical <=> (+)-Pinoresinol
  unnamed reaction, rxn45191; MetaCyc RXN-8677
2 S-Adenosyl-L-methionine + Demethylmenaquinones + Reduced-flavodoxins <=> S-Adenosyl-homocysteine + L-Methionine + 5'-Deoxyadenosine + Oxidized-flavodoxins + 8-Methyldemethylmenaquinones
  unnamed reaction, rxn45192; MetaCyc RXN-18518; not balanced as written (CI:-2)
O2 + Acetol + Reduced flavin <=> 2 H2O + H+ + 2-Oxopropanal + Flavin
  unnamed reaction, rxn45194; MetaCyc RXN-17627
NAD + lithocholoyl-CoA <=> NADH + H+ + 3-oxocholan-24-oyl-CoA
  unnamed reaction, rxn45197; dG'0 2.2 +/- 0.4 kcal/mol (eQuilibrator); MetaCyc RXN-17404
H2O + Man7GlcNAc2-protein-A123B2 <=> beta-D-Mannose + Man6-GlcNAc2-protein-A12B2
  unnamed reaction, rxn45199; MetaCyc RXN-18920
H2O + XXLG xyloglucan oligosaccharide <=> Galactose + XXXG xyloglucan oligosaccharide
  xyloglucan XXLG oligosaccharide beta-galactosidase, rxn45200; dG'0 -1.6 +/- 0.6 kcal/mol (eQuilibrator); MetaCyc RXN-12398
Carnitine + Octanoyl-CoA => CoA
  unnamed reaction, rxn45202; MetaCyc CARNITINE-O-OCTANOYLTRANSFERASE-RXN; not balanced as written (MI:C:-15/H:-29/N:-1/O:-4)
H2O + (2Z,4Z)-2-amino-5-carboxymuconate-6-semialdehyde => NH3 + (2Z,4Z)-2-hydroxy-5-carboxymuconate-6-semialdehyde
  2-amino-5-carboxymuconate 6-semialdehyde deaminase, rxn45203; dG'0 -2.7 +/- 0.6 kcal/mol (eQuilibrator); MetaCyc RXN-13135
4-coumaryl-4-coumarate => CO2 + (7S)-(E)-hinokiresinol
  unnamed reaction, rxn45205; MetaCyc RXN-16368
NADP + 3R-11Z-3-hydroxy-icos-11-enoyl-ACPs <=> NADPH + 11Z-3-oxo-icos-11-enoyl-ACPs
  unnamed reaction, rxn45206; MetaCyc RXN-16630; not balanced as written (CI:-1)
O2 + Naringenin + Reduced flavin <=> H2O + H+ + Eriodictyol + Flavin
  naringenin 3'-hydroxylase, rxn45207; MetaCyc RXN-7652
ATP + ocdca + ACP <=> PPi + AMP
  unnamed reaction, rxn45209; MetaCyc RXN-18542; not balanced as written (MI:C:-29/H:-56/N:-2/O:-8/P:-1/R:-1/S:-1|CI:2)
H2O + 2,4-didehydro-inositol => 5-dehydro-L-gluconate
  unnamed reaction, rxn45210; MetaCyc RXN-14359
O2 + diphenyl ether 2,3-diol => H+ + (2Z,4E)-2-hydroxy-6-oxo-6-phenoxyhexa-2,4-dienoate
  unnamed reaction, rxn45212; MetaCyc RXN-17343
UDP-glucose + ginsenoside Rh2 <=> UDP + H+ + ginsenoside F2
  unnamed reaction, rxn45214; MetaCyc RXN-19703
O2 + 2 H+ + 4-oxahomoadamantan-5-one + 2 Reduced-Putidaredoxins <=> H2O + 1-hydroxy-4-oxahomoadamantan-5-one + 2 Oxidized-Putidaredoxins
  unnamed reaction, rxn45215; MetaCyc R424-RXN
O2 + 2 H+ + Lauroyl-CoA + 2 FERROCYTOCHROME-B5 <=> 2 H2O + 2 FERRICYTOCHROME-B5 + (9E)-dodecenoyl-CoA
  unnamed reaction, rxn45216; MetaCyc RXN-16541
Carnitine + Decanoyl-CoA <=> CoA + O-Decanoyl-L-carnitine
  unnamed reaction, rxn45217; dG'0 -0.7 +/- 0.4 kcal/mol (eQuilibrator); MetaCyc RXN-18371; Rhea 44828, 44829, 44830, 44831
Acetyl-CoA + dTDP-3-amino-3,6-dideoxy-alpha-D-glucopyranose <=> CoA + H+ + dTDP-3-acetamido-3,6-dideoxy-alpha-D-glucopyranose
  unnamed reaction, rxn45218; dG'0 -4.7 +/- 0.6 kcal/mol (eQuilibrator); MetaCyc RXN-14735
ATP + L-Cysteine + ACP <=> PPi + AMP
  unnamed reaction, rxn45219; MetaCyc RXN-16874; not balanced as written (MI:C:-14/H:-28/N:-3/O:-8/P:-1/R:-1/S:-2|CI:1)
UDP-glucose + ginsenoside Rh2 <=> UDP + H+ + 20(S)-ginsenoside Rg3
  unnamed reaction, rxn45220; dG'0 -1.4 +/- 0.6 kcal/mol (eQuilibrator); MetaCyc RXN-19699
NADPH + O2 + Tryptamine => H2O + NADP
  unnamed reaction, rxn45221; MetaCyc RXN-1405; not balanced as written (MI:C:-10/H:-12/N:-2/O:-1)
D-Tagatose <=> Sorbose
  unnamed reaction, rxn45222; dG'0 2.5 +/- 0.4 kcal/mol (eQuilibrator); MetaCyc RXN-14364; Rhea 43048, 43049, 43050, 43051
2 ADP + 2 Phosphate + Divinyl chlorophyllide a + 2 Oxidized-ferredoxins <=> 2 H2O + 2 ATP + Divinylprotochlorophyllide + 2 Reduced-ferredoxins
  unnamed reaction, rxn45223; MetaCyc RXN-17485
Acetate + H+ => L-Ascorbate + Acetylphosphate
  ascorbate phosphorylation IV, rxn45224; MetaCyc ASCORBATE-PHOSPHORYLATION-IV-RXN; not balanced as written (MI:C:-6/H:-6/O:-9/P:-1|CI:3)
O2 + (1R)-1,4,5,10-tetrahydrophenazine-1-carboxylate => H2O2 + (10aS)-10,10a-dihydrophenazine-1-carboxylate
  unnamed reaction, rxn45225; MetaCyc RXN-17693; Rhea 49948, 49949, 49950, 49951
H+ + Nitroglycerin + NADH-P-OR-NOP <=> Nitrite + 1,2,3-propanetriol 1,3-dinitrate + NAD-P-OR-NOP
  unnamed reaction, rxn45226; MetaCyc R201-RXN
3 O2 + Heme + 2 H+ + 3 Donor-H2 <=> 3 H2O + CO + Fe+2 + 3 Acceptor + 3,7-bis(2-carboxyethyl)-2,8,13,18-tetramethyl-12,17-divinylbilin-1,19(21H,24H)-dione
  unnamed reaction, rxn45227; MetaCyc RXN-18339; not balanced as written (CPDFORMERROR)
O2 + Arachidonate + Reduced flavin <=> H2O + H+ + 14,15-EET + Flavin
  unnamed reaction, rxn45228; MetaCyc RXN-19058
S-Adenosyl-L-methionine + Resorcin <=> S-Adenosyl-homocysteine + H+ + 3-methoxyphenol
  unnamed reaction, rxn45229; MetaCyc RXN-14163; Rhea 26321, 26322, 26323, 26324
O2 + Reduced flavin + 4-coumaroyl-3',4'-dihydroxyphenyllactate <=> H2O + H+ + Rosmarinate + Flavin
  unnamed reaction, rxn45232; MetaCyc RXN-7631
3-chloro-5-methyl-muconolactone <=> H+ + Cl- + 2-methyl-cis-dienelactone
  unnamed reaction, rxn45234; MetaCyc RXN-17091
Glycerone-phosphate + a-3-oxo-8-methyl-decanoyl-acp <=> ACP + 2-oxo-3-(phosphooxy)propyl 8-methyl-3-oxodecanoate
  unnamed reaction, rxn45235; MetaCyc RXN1UA-66; not balanced as written (MI:C:-3/H:-4/N:-1/O:-1/R:-1|CI:-2)
GTP + BCCP-monomers <=> PPi + H+ + DNA-Ligase-L-lysine-guanylate
  unnamed reaction, rxn45236; MetaCyc RXN-17921
H2O + (2Z,4Z)-2-amino-5-chlorohexa-2,4-dienedioate <=> NH3 + (2Z,4Z)-2-chloro-5-hydroxyhexa-2,4-dienedioate
  unnamed reaction, rxn45237; dG'0 -2.7 +/- 0.6 kcal/mol (eQuilibrator); MetaCyc RXN-8838
L-Cysteine => H2S + L-Cystathionine
  unnamed reaction, rxn45238; MetaCyc RXN66-562; not balanced as written (MI:C:4/H:8/N:1/O:2/S:1|CI:-1)
H2O + Glucotropeolin <=> D-Glucose + H+ + benzylglucosinolate aglycone
  unnamed reaction, rxn45239; MetaCyc RXN-12024; Rhea 69304, 69305, 69306, 69307
(11Z)-(S)-3-hydroxyhexadec-11-enoyl-CoA <=> H2O + (2E,11Z)-hexadec-2,11-dienoyl-CoA
  unnamed reaction, rxn45240; dG'0 0.6 +/- 0.4 kcal/mol (eQuilibrator); MetaCyc RXN-16558
ACYL-COA + 2-mono-C18:1 <=> CoA + 1-acyl-2-oleoyl-glyceride
  unnamed reaction, rxn45241; MetaCyc RXN-19427
Phthiocerols + 2 mycocerosyl-MAS <=> 2 ACP + CPD-18612
  unnamed reaction, rxn45242; MetaCyc RXN-17271; not balanced as written (MI:C:-6/H:-8/N:-2/O:-2/R:-2|CI:-4)
H4MPT + Methylated-corrinoid-Fe-S-Proteins <=> H+ + MTAC
  unnamed reaction, rxn45243; MetaCyc RXN-17760; not balanced as written (MI:C:-44/H:-59/N:-8/O:-23/P:-2|CI:3)
H+ + hn + Long-Chain-Fatty-Acids <=> CO2 + Long-Chain-Alkanes
  unnamed reaction, rxn45244; MetaCyc RXN-19209; not balanced as written (MI:C:1/H:2)
O2 + H+ + Phaseolin + NADH-P-OR-NOP <=> H2O + NAD-P-OR-NOP + 1alpha-hydroxy-phaseollone
  phaseollin monooxygenase, rxn45245; MetaCyc RXN-16218
6 NADPH + 9 H+ + strcoa + 3 D-methylmalonyl-CoA + ACP <=> 3 H2O + 6 NADP + 4 CoA + 3 CO2
  unnamed reaction, rxn45246; MetaCyc RXN-17186; not balanced as written (MI:C:-38/H:-74/N:-2/O:-8/P:-1/R:-1/S:-1|CI:2)
D-Glucose + (-)-Maackiain => H2O + Trifolirhizin
  unnamed reaction, rxn45247; dG'0 -13.8 +/- 0.4 kcal/mol (eQuilibrator); MetaCyc RXN-4322
H2O + YHAV-DEGRADATION-SUBSTRATE-MRNA <=> 2 mRNA-Fragments
  unnamed reaction, rxn45248; MetaCyc RXN0-6528; not balanced as written (CPDFORMERROR)
H+ + 3,6,8-trimethyl-2-oxo-4-hydroxy-4-carboxy-5-ureidoimidazoline => CO2 + 3,6,8-Trimethylallantoin
  unnamed reaction, rxn45249; MetaCyc RXN-15457
5 NADPH + 10 H+ + 3 Malonyl-CoA + Long-Chain-Acyl-ACPs <=> 2 H2O + 5 NADP + 5 CoA + 5 CO2 + Carboxyphthiodiolenone-PpsAE
  unnamed reaction, rxn45250; MetaCyc RXN-17272; not balanced as written (MI:C:50/H:70/N:14/O:38/P:6/S:2|CI:-10)
H2O + CPD-19941 <=> Phosphate + CPD-19942
  unnamed reaction, rxn45252; MetaCyc RXN-18651
H2O + M(IP)2C <=> H+ + Alpha-hydroxyphytoceramides + phosphoinositol-beta-mannoside-phosphoinositol
  unnamed reaction, rxn45253; MetaCyc RXN-13732; not balanced as written (MI:H:-2/R:1|CI:-1)
4-Coumaroyl-CoA + pelargonidin 3-O-[2"-O-(xylosyl)] glucoside <=> CoA + H+ + pelargonidin 3-O-[2"-O-xylosyl) 6"-O-(p-coumaroyl) glucoside
  anthocyanidin 3-sambubioside acetyltransferase, rxn45254; MetaCyc RXN-16781
GTP + 5-Dephospho-DNA + 3-Prime-Phosphate-Terminated-DNAs <=> PPi + GMP + DNA-N
  unnamed reaction, rxn45256; MetaCyc RXN-17908
GSH + Protein-nitrosothiol-L-alanine <=> PROT-CYS
  unnamed reaction, rxn45257; MetaCyc RXN-17887; not balanced as written (MI:C:-10/H:-15/N:-4/O:-7/S:-1|CI:1)
2 O2 + Echinenone + 2 Donor-H2 <=> 3 H2O + Canthaxanthin + 2 Acceptor
  unnamed reaction, rxn45258; MetaCyc RXN-8185; not balanced as written (CPDFORMERROR)
H+ + Malonyl-CoA + Linoleoyl-CoA <=> CoA + CO2 + (11Z,14Z)-3-oxoicosa-11,14-dienoyl-CoA
  unnamed reaction, rxn45259; MetaCyc RXN-16094; Rhea 36503, 36504, 36505, 36506
2 O2 + 2 Reduced flavin + N-homo-methionine <=> 3 H2O + CO2 + 2 H+ + 2 Flavin + CPD-19472
  unnamed reaction, rxn45260; MetaCyc RXN-18175
L-Alanine + L-Phenylalanine + H+ + L-Proline + Lysergic acid + Acceptor <=> 3 H2O + Ergotamine + Donor-H2
  unnamed reaction, rxn45262; MetaCyc RXN-11399; not balanced as written (CPDFORMERROR)
CPD-17750 <=> H+ + ACP + echinocandin D
  echinocandin synthetase, rxn45263; MetaCyc RXN-16506; not balanced as written (MI:C:-3/H:-4/N:-1/O:-1/R:-1|CI:-2)
UDP-L-rhamnose + kaempferol 3-O-beta-gentiobioside <=> UDP + kaempferol-3-O-[glucopyranosyl(1-6)glucopyranoside]-7-O-rhamnopyranoside
  unnamed reaction, rxn45264; MetaCyc RXN-14008
3-methylsulfinyl-L-alanine <=> Dehydroalanine + methanesulfenate
  unnamed reaction, rxn45266; MetaCyc RXN-16176
O2 + L-Isoleucine + Reduced flavin <=> H2O + 2 H+ + Flavin + 2-(hydroxyamino)-3-methylpentanoate
  CYP79D3, rxn45268; MetaCyc RXN-9636
NAD + 2-hydroxyethyl-CoM <=> NADH + H+ + 2-oxoethyl-CoM
  unnamed reaction, rxn45269; dG'0 6.9 +/- 0.3 kcal/mol (eQuilibrator); MetaCyc RXN-17585
C15812 + TusE-L-cysteine <=> L-Cysteine-Desulfurases + TusE-S-sulfanylcysteine
  unnamed reaction, rxn45270; MetaCyc RXN-18708; not balanced as written (MI:C:-1/H:-1/N:-1/O:-1)
4R-4-2prime-dihydroxyisoflavans <=> H2O + PTEROCARPANS
  unnamed reaction, rxn45271; MetaCyc RXN-18748; not balanced as written (MI:H:-2/R:2)
(2Z,4Z)-2-chloro-3-hydroxyhexa-2,4-dienedioate <=> 5-chloromaleylacetate
  unnamed reaction, rxn45272; MetaCyc RXN-18364
ATP + CoA + 2-Furoate <=> ADP + Phosphate + 2-Furoyl-CoA
  unnamed reaction, rxn45274; dG'0 2.0 +/- 0.4 kcal/mol (eQuilibrator); MetaCyc RXN-13094
1,3-beta-D-Galactosyl-N-acetyl-D-glucosaminyl-R + GDP-beta-L-fucose <=> GDP + H+ + Type-1-H-Antigen
  unnamed reaction, rxn45275; MetaCyc RXN-18234; Rhea 50664, 50665, 50666, 50667
pppGp(2'-5')A <=> PPi + Cyclic GMP-AMP
  unnamed reaction, rxn45277; MetaCyc RXN-15540
Acetyl-CoA + N-terminal-L-valine <=> CoA + H+
  unnamed reaction, rxn45279; MetaCyc RXN-17859; not balanced as written (MI:C:-7/H:-12/N:-1/O:-2/R:-1)
UDP-glucose + GLUCOSYL-GLYCOGENIN <=> UDP + H+ + (1,4-alpha-D-glucosyl)n-glucosyl glucogenin
  unnamed reaction, rxn45282; MetaCyc RXN-7667
UDPglucuronate + Soyasapogenol E <=> UDP + H+ + soyasapogenol E 3-O-beta-glucuronate
  unnamed reaction, rxn45284; dG'0 -0.6 +/- 0.6 kcal/mol (eQuilibrator); MetaCyc RXN-14288; Rhea 31483, 31484, 31485, 31486
S-Adenosyl-L-methionine + 2'-hydroxy 3,6,7,4'-tetramethylquercetagetin <=> S-Adenosyl-homocysteine + H+ + 3,6,7,2',4'-pentamethylquercetagetin
  2'-hydroxy 3,6,7,4'-tetramethylquercetagetin 2'-O-methyltransferases, rxn45285; MetaCyc RXN-13877
2 H+ + NADH-P-OR-NOP + CPD-18265 <=> ACP + NAD-P-OR-NOP + citreoisocoumarin
  unnamed reaction, rxn45286; MetaCyc RXN-16932; not balanced as written (CI:-1)
O2 + 2 H+ + 2-Ketospirilloxanthin + 2 Reduced-ferredoxins <=> H2O + 2 Oxidized-ferredoxins + 2'-hydroxy-2-ketospirilloxanthin
  unnamed reaction, rxn45287; MetaCyc RXN-15629
NAD + 8-oxo-trans-neoxanthin <=> NADH + H+ + amarouciaxanthin A
  unnamed reaction, rxn45288; MetaCyc RXN-19198
4-Coumaroyl-CoA + isorhamnetin 3-O-glucoside <=> CoA + isorhamnetin 3-O-(3"-O-p-coumaroyl)-glucoside
  unnamed reaction, rxn45289; dG'0 0.2 +/- 0.6 kcal/mol (eQuilibrator); MetaCyc RXN-13978
UDP-glucose + myricetin 3-O-beta-D-glucoside <=> UDP + H+ + myricetin 3-O-gentiobioside
  unnamed reaction, rxn45291; dG'0 -3.0 +/- 0.6 kcal/mol (eQuilibrator); MetaCyc RXN-13823
H2O + 4,5-epoxy-17R-hydroxy-6E,8E,10Z,13Z,15E19Z-docosahexaenoate <=> (4S,5Z,7E,9E,13Z,15E,17R,19Z)-4,11,17-trihydroxydocosa-5,7,9,13,15,19-hexaenoate
  unnamed reaction, rxn45292; dG'0 3.8 +/- 0.7 kcal/mol (eQuilibrator); MetaCyc RXN66-505
Vanillate + THF-GLU-N <=> Protocatechuate
  vanillate O-demethylase, rxn45294; MetaCyc RXN-2; not balanced as written (MI:C:-20/H:-23/N:-7/O:-5/R:-1|CI:1)
hn + a thymine-cytidine (6-4) photoproduct in DNA <=> adjacent thymidine-2'-deoxycytidine in DNA
  unnamed reaction, rxn45295; MetaCyc RXN-19240
H2O + XXFG xyloglucan oligosaccharide <=> L-Fucose + XXLG xyloglucan oligosaccharide
  unnamed reaction, rxn45296; dG'0 -3.0 +/- 0.6 kcal/mol (eQuilibrator); MetaCyc RXN-19378
NADPH + O2 + 2 H+ + Tetracycline => 2 H2O + NADP + 2 CO + 3-[(2Z,4Z)-5-carbamoyl-3-(dimethylamino)-4-hydroxypenta-2,4-dien-1-yl]-1,8-dihydroxy-4-methylnaphthalene-2-carboxylate
  unnamed reaction, rxn45297; MetaCyc RXN-17971
NAD + 3-(4'-Methylthio)butylmalate <=> NADH + CO2 + 2-Oxo-7-methylthioheptanoic acid
  unnamed reaction, rxn45298; MetaCyc RXNQT-4168
O2 + (R)-6-Hydroxynicotine <=> H2O2 + H+ + 6-hydroxy-N-methylmyosmine
  unnamed reaction, rxn45301; MetaCyc RXN-16528; Rhea 46988, 46989, 46990, 46991
O2 + Reduced flavin + 9beta-Pimara-7,15-dien-19-ol <=> 2 H2O + H+ + Flavin + 9beta-Pimara-7,15-dien-19-al
  (-)-9beta-pimara-7,15-dien-19-ol dehydrogenase, rxn45302; MetaCyc RXN-12881
Glycerol-3-phosphate + Acyl-[acyl-carrier protein] <=> ACP
  unnamed reaction, rxn45303; MetaCyc RXN-10462; not balanced as written (MI:C:5/H:11/N:2/R:-1)
O2 + Reduced flavin + (15Z)-tetracos-15-enal <=> H2O + CO2 + H+ + Flavin + (9Z)-tricos-9-ene
  unnamed reaction, rxn45304; MetaCyc RXN-13288